3-hydrogenkwadaphnin
Homo sapiens, Comparative Toxicogenomics Database, MeSH C505417

3-hydrogenkwadaphnin results in increased expression of protein:
- AKT1, ITGA2B, PRKCA (PMID 21396949)

Interactions in context:
- [3-hydrogenkwadaphnin co-treated with Hypoxanthine] results in decreased expression of BCL2 protein (PMID 21396949)
- [3-hydrogenkwadaphnin co-treated with Hypoxanthine] results in increased expression of BCL2 protein (PMID 21396949)
- [3-hydrogenkwadaphnin co-treated with Hypoxanthine] results in increased activity of CASP3 protein (PMID 21396949)
